Candidate Homo sapiens genes, from OCR of the figure and alias matching: ARID4B, IFITM1

Caption: A) Glucose 6-P branch point; B) Trioses phosphate node; C) Pyruvate branch point.PPP: Pentose phosphate pathway; DHAP: Di-hydroxy-acetone phosphate; GA3P: Glyceraldehyde 3-phosphate; BCAA: Brain-chain amino acids; TCA: Tri-carboxylic acid cycle; ACAL: Acetaldehyde. Boxes in light colours indicate 240 g of g L-1 glucose. Boxes in dark colours indicate 280 g L-1 glucose. Blue indicates 16 °C. Red indicates 28 °C.
Paper: Metabolic Flux Analysis during the Exponential Growth Phase of Saccharomyces cerevisiae in Wine Fermentations. Manuel Quirós, et al. PLoS One. 2013;8(8):e71909. PMC3742454, F3
Pathway figure: Metabolic Flux Analysis during the Exponential Growth Phase of Saccharomyces cerevisiae in Wine Fermentations
